Pathway figure: BCR‐ABL pathway
Paper: Concise Review: Chronic Myeloid Leukemia: Stem Cell Niche and Response to Pharmacologic Treatment. Elena Arrigoni, et al. Stem Cells Transl Med. 2018 Mar;7(3):305-314. PMC5827745, F2
Possible Homo sapiens genes, matched automatically to the figure's text: SMAD2, SMO, PTEN, SMAD4, CTNNB1, IHH, JAK2, BCR, FOXO3, MTOR, GRB2

Caption: The BCR‐ABL pathway involves an intricate signaling networks including RAS/RAF/MEK/ERK, PI3K/AKT/mTOR, TGF‐β, WNT/β‐catenin, Hedgehog, and NOTCH. In the nucleus, the translocation from the normal chromosomes 9 to 22 generates the BCR‐ABL hybrid gene, producing the constitutively active tyrosine kinase oncoprotein. In the cytosol, the BCR‐ABL protein, following recruitment of GRB2/GAB2/SOS complex, stimulates the conversion of GDP‐bound form of RAS in its active GTP‐bound state. Therefore, the permanently activated RAS/RAF/MEK/ERK pathway leads to an abnormal cell proliferation. In addition, the ignition of the PI3K/AKT/mTOR pathway causes both the activation of mTOR and the inhibition of FOXO3, resulting in LSCs survival. This result is also promoted by the activation of TGF‐β/SMAD4 way. Simultaneously, BCR‐ABL supports the novel ALOX5 signaling pathway, suppressing the tumor suppressor gene PTEN. The inhibition of GSK3 maintained through the deregulation of both PI3K/AKT/mTOR and WNT/β‐catenin pathways results in increased cytoplasmatic β‐catenin levels and, therefore, carcinogenesis. The progress of the disease in also correlated to Hh pathway, through the release of GLI transcription factor, and NOTCH signaling through either the suppression of β‐catenin phosphorylation by NICD or NICD inhibition by DSH. Abbreviations: ABL, Abelson; AKT, v‐Akt murine thymoma viral oncogene homolog 1; ALOX5, arachidonate 5‐lipoxygenase; BCR, break point cluster region; DSH, Disheveled; GSK3, glycogen synthase kinase 3; ERK, extracellular signal‐related kinase; FOXO3, forkhead box O3; GAB2, GRB2‐associated‐binding protein 2; GLI, glioma‐associated oncogene; GRB2, growth factor receptor‐bound protein 2; Hh, Hedgehog; IHh, Indian Hedgehog; JAK2, Janus kinase; MEK1/2, mitogen‐activated protein kinase 1/2; mTOR, mammalian target of rapamycin; NICD, Notch receptor intracellular domain; PDK1, pyruvate dehydrogenase kinase 1; PI3K, phosphoinositide‐3‐kinase; PP2A, protein phosphatase 2A; PTCH, Protein patched homolog 1; PTEN, phosphatase and tensin homolog; RAF1, rapidly accelerated fibrosarcoma 1; RAS‐GDP, RAS‐guanosine diphosphate; RAS‐GTP: RAS‐guanosine triphosphate; SHC, SHC‐transforming protein; SMAD2/3/4, small mother against decapentaplegic 2/3/4; SMO, smoothened; SOS, son of sevenless homolog; STAT5, signal transducer and activator of transcription; TGF‐β, transforming growth factor beta.
